Peroxisomal hydratase-dehydrogenase-epimerase (FOX2, UniProt Q02207)

Organism: Saccharomyces cerevisiae S288C
EC: 4.2.1.119; 1.1.1.n12

Function:
Second trifunctional enzyme acting on the beta-oxidation pathway for fatty acids, possessing hydratase-dehydrogenase-epimerase activities. Converts trans-2-enoyl-CoA via D-3-hydroxyacyl-CoA to 3-ketoacyl-CoA.

Reactions catalysed:
(3R)-3-hydroxy-stearoyl-CoA => (2E)-Octadecenoyl-CoA + Water
(3R)-3-hydroxy-arachidoyl-CoA => Water + (2E)-eicosenoyl-CoA
(3R)-3-hydroxy-docosanoyl-CoA  => Water + trans-docos-2-enoyl-CoA
(3R)-hydroxytetracosanoyl-CoA => Water + (2E)-lignocerenoyl-CoA
(3R)-hydroxyhexacosanoyl-CoA => Water + (2E)-cerotenoyl-CoA